MNXR120076: reaction in the MetaNetX namespace

Reaction: N-acetyl-alpha-D-glucosamine 1-phosphate + a phosphorylated phosphoacetylglucosamine mutase + 4 H(+) = a phosphoacetylglucosamine mutase + N-acetyl-D-glucosamine 1,6-bisphosphate
Mass and charge balanced.
Compounds:
- N-acetyl-alpha-D-glucosamine 1-phosphate (MNXM1105798; chebi:57776), C8H14NO9P, charge -2, SMILES CC(=O)N[C@H]1[C@@H](OP(=O)([O-])[O-])O[C@H](CO)[C@@H](O)[C@@H]1O
- a phosphorylated phosphoacetylglucosamine mutase (MNXM148002; metacycM:Phosphoacetylglucosamine-Mutase-P), C3H4NO5P*2, charge -2, SMILES [*]N[C@@H](COP(=O)([O-])[O-])C([*])=O
- H(+) (MNXM1; mnx:PROTON), H, charge 1, SMILES [H+]
- a phosphoacetylglucosamine mutase (MNXM148000; metacycM:Phosphoacetylglucosamine-Mutase), C3H5NO2*2, charge 0, SMILES [*]N[C@@H](CO)C([*])=O
- N-acetyl-D-glucosamine 1,6-bisphosphate (MNXM739014; chebi:27465), C8H17NO12P2, charge 0, SMILES CC(=O)N[C@H]1C(OP(=O)(O)O)O[C@H](COP(=O)(O)O)[C@@H](O)[C@@H]1O

The same reaction in each source database:
- MetaCyc RXN-16426: N-acetyl-D-glucosamine 1,6-bisphosphate + a phosphoacetylglucosamine mutase <=> a phosphorylated phosphoacetylglucosamine mutase + N-acetyl-alpha-D-glucosamine 1-phosphate
